POU4F3: pathway-derived functional interactions
Reactome functional interaction network. Organism: Homo sapiens.

- POU4F3 is acted on by [expression control] CTBP2, TCF12.